# Ubiquitin E3 ligase (SKP1A, FBXW8, CUL7, RBX1)

Organism: Homo sapiens
Source: CORUM
Cell line: 293FR cells (generated by authors)
Purification: affinity chromatography technology
Reference: PMID 12481031

Ubiquitin E3 ligases covalently attach ubiquitin to a lysine residue on a target protein. Polyubiquitination marks proteins for degradation by the proteasome.

Subunits (4):
- CUL7 (cullin 7): Cullin-7
- FBXW8 (F-box and WD repeat domain containing 8): F-box/WD repeat-containing protein 8
- RBX1 (ring-box 1): E3 ubiquitin-protein ligase RBX1
- SKP1 (S-phase kinase associated protein 1): S-phase kinase-associated protein 1

Synonyms: Cul7-Rbx1-Skp1-F-Fbx29 complex
Functions: ubiquitin-dependent protein catabolic process; protein ubiquitination
